UMP biosynthesis via de novo pathway in Ruegeria pomeroyi (strain ATCC 700808 / DSM 15171 / DSS-3) (Silicibacter pomeroyi)

Class: Pyrimidine metabolism

Sub-pathway: (S)-dihydroorotate from bicarbonate
Step 1 of 3: Carbamoyl phosphate synthase small chain, gene carA (SPO1377), UniProt Q5LTN6, EC 6.3.5.5
  hydrogencarbonate + L-glutamine + 2 ATP + H2O = carbamoyl phosphate + L-glutamate + 2 ADP + phosphate + 2 H(+) [RHEA:18633]
  L-glutamine + H2O = L-glutamate + NH4(+) [RHEA:15889]
  Evidence for the pathway: by sequence model
Step 2 of 3: Aspartate carbamoyltransferase catalytic subunit, gene pyrB (SPO0287), UniProt Q5LX75, EC 2.1.3.2
  carbamoyl phosphate + L-aspartate = N-carbamoyl-L-aspartate + phosphate + H(+) [RHEA:20013]
  Evidence for the pathway: by sequence model
Step 3 of 3: Dihydroorotase, gene pyrC (SPO2653), UniProt Q5LQ43, EC 3.5.2.3
  (S)-dihydroorotate + H2O = N-carbamoyl-L-aspartate + H(+) [RHEA:24296]
  Cofactors: Zn(2+)
  Evidence for the pathway: by sequence model

Sub-pathway: UMP from orotate
Step 1 of 2: Orotate phosphoribosyltransferase, gene pyrE (SPO2654), UniProt Q5LQ42, EC 2.4.2.10
  orotidine 5'-phosphate + diphosphate = orotate + 5-phospho-alpha-D-ribose 1-diphosphate [RHEA:10380]
  Cofactors: Mg(2+)
  Evidence for the pathway: by sequence model
Step 2 of 2: Orotidine 5'-phosphate decarboxylase, gene pyrF (SPO3278), UniProt Q5LND3, EC 4.1.1.23
  orotidine 5'-phosphate + H(+) = UMP + CO2 [RHEA:11596]
  Evidence for the pathway: by sequence model
